a glycerophospholipid + H2O = a 2-acyl-sn-glycero-3-phospholipid + a fatty acid + H(+)
Rhea reaction RHEA:67424

Participants:
- a glycerophospholipid [1,2-diacyl-sn-glycero-3-phospholipid]: CHEBI:136912; formula C5H5O8PR3, charge -1; SMILES [1*]C(=O)OC[C@H](COP(=O)([O-])O[3*])OC([2*])=O
- H2O [water]: CHEBI:15377; formula H2O, charge 0; SMILES O
- a 2-acyl-sn-glycero-3-phospholipid: CHEBI:140660; formula C4H6O7PR2, charge -1; SMILES *OP(=O)([O-])OC[C@@H](CO)OC(*)=O
- a fatty acid [fatty acid anion]: CHEBI:28868; formula CO2R, charge -1; SMILES *C(=O)[O-]
- H(+) [hydron]: CHEBI:15378; formula H, charge 1; SMILES [H+]
Reaction SMILES (left to right): [1*]C(=O)OC[C@H](COP(=O)([O-])O[3*])OC([2*])=O.[H]O[H]>>*OP(=O)([O-])OC[C@@H](CO)OC(*)=O.*C(=O)[O-].[H+]
Status: approved, chemically balanced.
Gene Ontology function: GO:0008970 glycerophospholipid phospholipase A1 activity
General form of 7 reaction(s):
- a 1,2-diacyl-sn-glycero-3-phosphocholine + H2O = a 2-acyl-sn-glycero-3-phosphocholine + a fatty acid + H(+) (RHEA:18689)
- a 1,2-diacyl-sn-glycero-3-phospho-(1D-myo-inositol) + H2O = a 2-acyl-sn-glycero-3-phospho-D-myo-inositol + a fatty acid + H(+) (RHEA:35263)
- a 1,2-diacyl-sn-glycero-3-phospho-L-serine + H2O = a 2-acyl-sn-glycero-3-phospho-L-serine + a fatty acid + H(+) (RHEA:42212)
- a 1,2-diacyl-sn-glycero-3-phosphoethanolamine + H2O = a 2-acyl-sn-glycero-3-phosphoethanolamine + a fatty acid + H(+) (RHEA:44408)
- a 1,2-diacyl-sn-glycero-3-phosphate + H2O = a 2-acyl-sn-glycerol 3-phosphate + a fatty acid + H(+) (RHEA:44648)
- a 1,2-diacyl-sn-glycero-3-phosphoglycerol + H2O = a 2-acyl-sn-glycero-3-phosphoglycerol + a fatty acid + H(+) (RHEA:62032)
- a 1,2-diacyl-sn-glycero-3-phospho-(1'-sn-glycerol) + H2O = 2-acyl-sn-glycero-3-phospho-(1'-sn-glycerol) + a fatty acid + H(+) (RHEA:67428)
